Signalling family: PRLH signalling
Organism: Homo sapiens
Source: CellChatDB v2

Ligand -> receptor pairs (+ joins subunits):
- PRLH -> PRLHR (secreted signaling; KEGG: hsa04080)

Ligand-side genes: PRLH (Prolactin-releasing peptide)
Receptor genes: PRLHR (Prolactin-releasing peptide receptor)